Reaction class: C1b-C1c:*-O1a:C1b+C4a-C1b+C1b; C4a-C1b:O4a+*-*+N1a:C1b-C1c; O4a-O1a:C4a+*-*+C1c:*-*
KEGG reaction class RC02472 (atom-type changes at the reaction centre, the different atoms and the matched atoms)

[Substrate-product pairs]
* 2,5-Dioxopentanoate / 2-Oxo-4-hydroxy-5-aminovalerate

[Reactions]
* 2-Oxo-4-hydroxy-5-aminovalerate <=> 2,5-Dioxopentanoate + Ammonia (R09253)
